# PATL1
Organism: Homo sapiens

Complexes listed under this subunit:
1. PATL1 x4 [PDB; PDB:2xer, PDB:2xeq, PDB:2xes]